Beta-carotene biosynthesis in Aspergillus niger (strain ATCC MYA-4892 / CBS 513.88 / FGSC A1513)

Class: Carotenoid biosynthesis

Member: Bifunctional lycopene cyclase/phytoene synthase, gene An07g00800, UniProt A2QM49, EC 5.5.1.19, 2.5.1.32
  all-trans-lycopene = gamma-carotene [RHEA:32219]
  gamma-carotene = all-trans-beta-carotene [RHEA:32239]
  2 (2E,6E,10E)-geranylgeranyl diphosphate => 15-cis-phytoene + 2 diphosphate [RHEA:34475]
  2 (2E,6E,10E)-geranylgeranyl diphosphate => (1R,2R,3R)-prephytoene diphosphate + diphosphate [RHEA:22296]
  (1R,2R,3R)-prephytoene diphosphate => 15-cis-phytoene + diphosphate [RHEA:34479]
  Location: Membrane; Multi-pass membrane protein
  Function: Bifunctional enzyme that catalyzes the reactions from geranylgeranyl diphosphate to phytoene (phytoene synthase) and lycopene to beta-carotene via the intermediate gamma-carotene (lycopene cyclase).
  Evidence for the pathway: by similarity
